GINsim logical model, repository sybila/biodivine-boolean-models: source.ginsim (part 1 of 3)

Publication: PMID 23860253

Nodes starting with "i_" are input nodes and serve to compute stable states.
Nodes starting with "f_" are fixed values and should be reduced as they are not important in a first time for the stable states computation.

##########
Quality check:

- If there is no input except LCK, it auto-phosphorylates uniquely on Y394: pY394LCK becomes active.

- LCK phosphorylated on any site is stable, even if Y394 always gets auto-phosphorylated.

- If CSK is active and then turned off (LCK on, no negative effect on pY505LCK), there are two stable states where pY505LCK is on and off in the same simulation, depending on whether CSK had time or not to have an effect on pY505LCK before its de-activation.

##########
Observations

- LCK/PTPN6/ERK1 feedbacks: the only way to have multistability compatible with an incoherent feedforward loop is by rendering activated PTPN6 insensitive to the consequence of LCK inactivation (add a positive feedback loop on PTPN6).

- At resting steady state, if the simulation starts with non-null Calcium_cyt, it stays because mitochondria is set to 1. Mitochondria should be depending on the cytoskeleton remodelling in one way or another to avoid that. And so should be INF2.

##########
Open questions

- Merge TCRalphabeta and pTCR? This will create additional cycles (thus multistability) in the proximal signalling module with PTPN22, LCKactivity,...

- Need to read and include Davidson, D., Zhong, M. C., Pandolfi, P. P., Bolland, S., Xavier, R. J., Seed, B., Li, X., Gu, H. and Veillette, A. (2016) ‘The Csk-Associated Adaptor PAG Inhibits Effector T Cell Activation in Cooperation with Phosphatase PTPN22 and Dok Adaptors’, Cell Reports, 17(10), pp. 2776–2788. doi: 10.1016/j.celrep.2016.11.035. Especially, check when/how is PTPN22 active on relatively to LCK and LIME1.

##########
LCK module

Answered questions:
* Is it possible to have pS59 phosphorylation without prior pY394 ? Yes.
* Does pS59 on SH2 domain of LCK disrupt binding of:
- PTPN6? Yes, see PMID:12577055.
- PTPN22? Unknown.
- PTPRC? Unknown.
* In a LCK/LIME1/CSK complex, can other phosphatases act on LCK? 
- CSK and LCK bind LIME1 through their SH2 domains (PMID:23931554). 
- PTPN22 binds CSK on its SH3 domain (PMID:23931554). So, a priori, yes? But this hypothesis conpletely dirsupts the model!
- PTPN6 binds LCK on its SH2 domain (PMID:23931554) (and is disrupted by S59 phosphorylation). So, no, PTPN6 binding would be prevented by in-place LIME1 binding.
- PTPRC binds the SH2 domain of LCK (PMID:23931554) (and is physically excluded from micro-clusters formed after TCR triggering (PMID:23931554)). So, no.

##########
CD28 co-stimulation

If no co-stimulation, PP2A is still active because still bound to CD28.
Does PP2A have an effect on ZAP70?
If yes, how is it possible that NFAT (and DGKA) becomes active if the signal is stopped at ZAP70 activation step?

##########
Calcium module

Following TCR engagement:
- Calcium influx happens whithin seconds (PMID:23860253)
- Cytoskeleton needs elevated calcium for actin rearrangements (PMID:23860253) and vice-versa.

See calcium module sub-model.

##########
Apoptosis

APAF1 is an input. How do we decide when it becomes activated?
Same question for BBC3.


Species
- i_pMHCII_binding: levels 0-1; fixed
- i_pMHCII_agonist: levels 0-1; fixed
- i_pMHCII_dose: levels 0-1; fixed
- i_pMHCII_affinity: levels 0-1; fixed
- TCRalphabeta: levels 0-1
- pTCR: levels 0-1
- i_CD80: levels 0-1; fixed. Name:T-lymphocyte activation antigen CD80, CD_antigen:CD8 Alternative name(s):Activation B7-1 antigen, BB1, CTLA-4 counter-receptor B7.1 (B7) Gene:CD80 (CD28LG, CD28LG1, LAB7) UniProt:P33681 HUGO:CD80 HGNC:1700 . ISBN:9780323222754 Abbas,...,Pillai 2012 (Book) Cited for: CD80 forms dimers Cited for: CD80 is induced late after APC activation . PMID:23470321 Chen,Flies 2013 (Review) Cited for: CD80 is a ligand for CD28 Cited for: CD28 and CTLA4 can bind CD80, CD86 and ICOSLG Cited for: CD28 and CTLA4 can bind with CD80/CD86 and ICOSLG in the same time Cited for: CD86 is constitutively expressed
- i_CD86: levels 0-1; fixed. Name:T-lymphocyte activation antigen CD86, CD_antigen:CD86 Alternative name(s):Activation B7-2 antigen, B70, BU63, CTLA-4 counter-receptor B7.2, UN-1 Gene:CD86 (CD28LG2) UniProt:P42081 HUGO:CD86 HGNC:1705 . ISBN:9780323222754 Abbas,...,Pillai 2012 (Book) Cited for: CD86 exists as monomer  Cited for: CD86 is induced immediately after APC activation . PMID:23470321 Chen,Flies 2013 (Review) Cited for: CD86 is a ligand for CD28 Cited for: CD28 and CTLA4 can bind CD80, CD86 and ICOSLG  Cited for: CD28 and CTLA4 can bind with CD80/CD86 and ICOSLG in the same time Cited for: CD86 is constitutively ex
- CD28: levels 0-1. CD_antigen:CD28 Name:T-cell-specific surface glycoprotein CD28 Alternative name(s):TP44 Gene:CD28 UniProt:P10747 HUGO:CD28 HGNC:1653 . PMID:11828322 Holdorf,...,Shaw 2002 Cited for: TCR crosslinking alone not sufficient for LCK autophosphorylation Cited for: PTPRC not involved in preventing LCK autophosphorylation after TCR cross-linking Cited for: CD4 and CD28 cooperate to induce LCK autophosphorylation . PMID:17722974 Saez-Rodriguez,...,Schraven 2007 (Model) Cited for: CD28 stimulation induces JNK activation independently of PI3K  . ISBN:9780781765190 Paul 2008 Fundamental immunology 6th ed
- CTLA4: levels 0-1
- IDO_DC: levels 0-1
- i_ICOSLG: levels 0-1; fixed. Name:ICOS ligand Alternative name(s):B7 homolog 2 (B7-H2), B7-like protein Gl50, B7-related protein 1 (B7RP-1) CD_antigen: CD275 Gene:ICOSLG (B7H2, B7RP1, ICOSL, KIAA0653) UniProt:O75144 HUGO:ICOSLG HGNC:17087 . PMID:23470321 Chen,Flies 2013 (Review) +Cited for: ICOSLG binds ICOS +Cited for: ICOSLG is the only ligand for ICOS +Cited for: CD28 and CTLA4 can bind CD80, CD86 and ICOSLG Cited for: ICOS binds ICOSLG with higher affinity than CD28 or CTLA4 Cited for: CD28 and CTLA4 can bind with CD80/CD86 and ICOSLG in the same time
- ICOS: levels 0-1. Name:Inducible T-cell costimulator Alternative name(s):Activation-inducible lymphocyte immunomediatory molecule CD_antigen: CD278 Gene:ICOS (AILIM) UniProt:Q9Y6W8 HUGO:ICOS HGNC:5351 . PMID:19426218 Riley 2009 (Review) -Cited for: ICOS forms homodimers . ISBN:9780323222754 Abbas,...,Pillai 2012 (Book) -Cited for: ICOS is needed for Tfh development . PMID:23470321 Chen,Flies 2013 (Review) +Cited for: ICOS binds PI3K complex +Cited for: ICOS doesn't bind GRB2 +Cited for: ICOS doesn't bind LCK -Cited for: ICOS doesn't induce IL2 production as much as CD28 +Cited for: ICOSLG binds ICOS +Cited for:
- i_CD5: levels 0-1; fixed
- i_ALCAM: levels 0-1; fixed
- CD6: levels 0-1
- i_CD274: levels 0-1; fixed
- i_PDCD1LG2: levels 0-1; fixed
- PDCD1: levels 0-1
- i_TNFRSF14: levels 0-1; fixed. CD_antigen: CD270 Name:Tumor necrosis factor receptor superfamily member 14 Alternative name(s):Herpes virus entry mediator A, (Herpesvirus entry mediator A, HveA), Tumor necrosis factor receptor-like 2 (TR2) Gene:TNFRSF14 (HVEA, HVEM), ORF Names:UNQ329/PRO509 UniProt:Q92956 HUGO:TNFRSF14 HGNC:11912 . "[TNFRSF14] Receptor for BTLA. Receptor for TNFSF14/LIGHT and homotrimeric TNFSF1/lymphotoxin-alpha." TNFRSF14 UniProt Function (09/08/2016) . PMID:23470321 Chen,Flies 2013 (Review) +Cited for: BTLA binds TNFRSF14 -Cited for: TNFRSF14 is expressed by naive T cells -Cited for: TNFRSF14 is down-reg
- BTLA: levels 0-1. CD_antigen: CD272 Name:B- and T-lymphocyte attenuator Alternative name(s):B- and T-lymphocyte-associated protein Gene:BTLA UniProt:Q7Z6A9 HUGO:BTLA HGNC:21087 .
- i_LGALS9: levels 0-1; fixed
- TIM3: levels 0-1
- i_OX40L: levels 0-1; fixed
- OX40: levels 0-1
- i_cAMP: levels 0-1
- PKA: levels 0-1. Description: when inactive, a tetramer made out of 2 regulatory subunits and 2 catalytic subunits. cAMP binds the regulatory subunits, freeing the catalytic units. .
- CD4: levels 0-1. CD4 ligation event. . Name:T-cell surface glycoprotein CD4, CD_antigen:CD4 Alternative name(s):T-cell surface antigen T4/Leu-3 Gene:CD4 UniProt:P01730 HUGO:CD4 HGNC:1678 . PMID:3262426 Veillette,...,Bolen 1988 (Research article) Cited for: CD4 and LCK bind in mouse T cells . PMID:2455897 Rudd,...,Schlossman 1989 (Research article) Cited for: CD4 and LCK bind in human T cells Cited for: LCK bound to CD4 is catalytically active  . PMID:11828322 Holdorf,...,Shaw 2002 Cited for: CD4 and CD28 cooperate to induce LCK autophosphorylation . PMID:12876557 Rudd,Schneider 2003 Cited for: CD4 and MHC bind
- f_MAL: levels 0-1. Name:Myelin and lymphocyte protein Alternative name(s):T-lymphocyte maturation-associated protein Gene:MAL UniProt:P21145 HUGO:MAL HGNC:6817 . "Could be an important component in vesicular trafficking cycling between the Golgi complex and the apical plasma membrane." MAL UniProt Function (07/03/2017) . PMID:23931554 Ventimiglia,Alonso 2013 (Review) Cited for: MAL transports LCK to the plasma membrane  Cited for: MAL translocates from recycling endosome
- f_UNC119: levels 0-1. Name:Protein unc-119 homolog A Alternative name(s):Retinal protein 4 (hRG4) Gene:UNC119 (RG4) UniProt:Q13432 HUGO:UNC119 HGNC:12565 . PMID:23931554 Ventimiglia,Alonso 2013 (Review) Cited for: UNC119 targets LCK to the plasma membrane Cited for: UNC119 targets FYN to the plasma membrane
- f_RAB11A: levels 0-1. Name:Ras-related protein Rab-11A (Rab-11) Alternative name(s):YL8 Gene:RAB11A (RAB11) UniProt:P62491 HUGO:RAB11A HGNC:9760 . RAB11A "Translocates with RAB11FIP2 from the vesicles of the endocytic recycling compartment (ERC) to the plasma membrane (PubMed:11994279)." RAB11A UniProt Subcellular location (07/03/2017) . PMID:23931554 Ventimiglia,Alonso 2013 (Review) Cited for: RAB11A targets LCK to the plasma membrane
- f_PTPRJ: levels 0-1
- 14-3-3: symbol f_14_3_3; levels 0-1
- f_PRKDC: levels 0-1
- f_MDM2: levels 0-1
- f_NCKAP1L: levels 0-1. Name:Nck-associated protein 1-like Alternative name(s):Hematopoietic protein 1, Membrane-associated protein HEM-1 Gene:NCKAP1L (HEM1) UniProt:P55160 HUGO:NCKAP1L HGNC:4862 . PMID:19290927 Gu,...,Pendergast 2009 Cited for: WASF2 and NCKAP1L bind . PMID:20969869 Park,...,Iritani 2010 (Review) Cited for: WAVE complex composition
- f_NCKAP1: levels 0-1. Name:Nck-associated protein 1 (NAP 1) Alternative name(s):Membrane-associated protein HEM-2, p125Nap1 Gene:NCKAP1 (HEM2, KIAA0587, NAP1) UniProt:Q9Y2A7 HUGO:NCKAP1 HGNC:7666 . [NCKAP1] "Part of the WAVE complex that regulates lamellipodia formation. The WAVE complex regulates actin filament reorganization via its interaction with the Arp2/3 complex. Actin remodeling activity is regulated by RAC1." NCKAP1 UniProt Function (15/03/2017) . PMID:19290927 Gu,...,Pendergast 2009 Cited for: WASF2 and NCKAP1 bind Cited for: NCKAP1L or NCKAP1 in the WAVE complex . PMID:20969869 Park,...,Iritani 2010 (Re
- f_BAIAP2: levels 0-1. Name:Brain-specific angiogenesis inhibitor 1-associated protein 2 (BAI-associated protein 2, BAI1-associated protein 2, Protein BAP2) Alternative name(s):Fas ligand-associated factor 3 (FLAF3), Insulin receptor substrate p53/p58 (IRS-58, IRSp53/58), Insulin receptor substrate protein of 53 kDa (IRSp53, Insulin receptor substrate p53) Gene:BAIAP2 UniProt:Q9UQB8 HUGO:BAIAP2 HGNC:947 . PMID:20969869 Park,...,Iritani 2010 (Review) Cited for: WAVE complex activated by BAIAP2 Cited for: BAIAP2 localizes WAVE to the plasma membrane
- f_CYFIP1: levels 0-1. Name:Cytoplasmic FMR1-interacting protein 1 Alternative name(s):Specifically Rac1-associated protein 1 (Sra-1), p140sra-1 Gene:CYFIP1 (KIAA0068) UniProt:Q7L576 HUGO:CYFIP1 HGNC:13759 . PMID:19290927 Gu,...,Pendergast 2009 Cited for: WASF2 and CYFIP1 bind  . PMID:20969869 Park,...,Iritani 2010 (Review) Cited for: WAVE complex composition
- f_BRK1: levels 0-1. Name: Protein BRICK1 (BRK1) Gene:BRK1, C3orf10 (ORF Names:HSPC300, MDS027) UniProt:Q8WUW1 HUGO:BRK1 HGNC:23057 . PMID:20969869 Park,...,Iritani 2010 (Review) Cited for: WAVE complex composition
- f_WASF2: levels 0-1. Name:Wiskott-Aldrich syndrome protein family member 2 (WASP family protein member 2) Alternative name(s):Protein WAVE-2, Verprolin homology domain-containing protein 2 Gene:WASF2 (WAVE2) UniProt:Q9Y6W5 HUGO:WASF2 HGNC:12733 . PMID:17259969 Billadeau,...,Gomez 2007 (Review) Cited for: WASF2 activates CRAC channels . PMID:19290927 Gu,...,Pendergast 2009 Cited for: ABL1 and WASF2 bind  Cited for: WASF2 binds RAC1 and ARP2/3 Cited for: WASF2 and CYFIP1 bind Cited for: WASF2 and NCKAP1L bind Cited for: WASF2 and NCKAP1 bind  Cited for: WASF2 and ABI1 bind Cited for: WASF2 and ABI2 bind  . PMID:1938
- f_ABI1: levels 0-1. Name:Abl interactor 1 Alternative name(s):Abelson interactor 1 (Abi-1), Abl-binding protein 4 (AblBP4), Eps8 SH3 domain-binding protein (Eps8-binding protein), Nap1-binding protein (Nap1BP), Spectrin SH3 domain-binding protein 1, e3B1 Gene:ABI1 (SSH3BP1) UniProt:Q8IZP0 HUGO:ABI1 HGNC:11320 . PMID:19290927 Gu,...,Pendergast 2009 Cited for: WASF2 and ABI1 bind Cited for: ABI1 in the WAVE complex . PMID:20969869 Park,...,Iritani 2010 (Review) Cited for: WAVE complex composition
- f_ABI2: levels 0-1. Name:Abl interactor 2 Alternative name(s):Abelson interactor 2 (Abi-2), Abl-binding protein 3 (AblBP3), Arg-binding protein 1 (ArgBP1) Gene:ABI2 (ARGBPIA) UniProt:Q9NYB9 HUGO:ABI2 HGNC:24011 . PMID:19290927 Gu,...,Pendergast 2009 Cited for: WASF2 and ABI2 bind Cited for: ABI2 in the WAVE complex . PMID:20969869 Park,...,Iritani 2010 (Review) Cited for: WAVE complex composition
- f_ACTR2: levels 0-1. Name:Actin-related protein 2 Alternative name(s):Actin-like protein 2 Gene:ACTR2 (ARP2) UniProt:P61160 HUGO:ACTR2 HGNC:169 . PMID:19290927 Gu,...,Pendergast 2009 (Review) Cited for: WASF2 binds RAC1 and ARP2/3 . PMID:19386893 Huse 2009 (Graphical review) Cited for: RAC1 activates ARP2/3 through the WAVE complex Cited for: CDC42 activates ARP2/3 through WAS . PMID:20610546 Balagopalan,...,Sommers 2010 (Review) Cited for: Activated WAS binds ARP2/3 . PMID:20969869 Park,...,Iritani 2010 (Review) Cited for: Arp2/3 polymerises Actin
- f_ACTR3: levels 0-1. Species (id=s1588, name=ARP3; TCR_activation_Celine_Hernandez_2.xml)  Protein (id=pr163, name=ARP3) Name:Actin-related protein 3 Alternative name(s):Actin-like protein 3 Gene:ACTR3 (ARP3) UniProt:P61158 HUGO:ACTR3 HGNC:170 . PMID:19290927 Gu,...,Pendergast 2009 (Review) Cited for: WASF2 binds RAC1 and ARP2/3 . PMID:19386893 Huse 2009 (Graphical review) Cited for: RAC1 activates ARP2/3 through the WAVE complex Cited for: CDC42 activates ARP2/3 through WAS . PMID:20610546 Balagopalan,...,Sommers 2010 (Review) Cited for: Activated WAS binds ARP2/3 . PMID:20969869 Park,...,Iritani 2010 (Review) Ci
- f_PRDX1: levels 0-1
- f_CRACR2A: levels 0-1
- f_ROS: levels 0-1
- f_RCAN1: levels 0-1. Name:Calcipressin-1 Alternative name(s):Adapt78, Down syndrome critical region protein 1, Myocyte-enriched calcineurin-interacting protein 1 (MCIP1), Regulator of calcineurin 1 Gene:RCAN1 (ADAPT78, CSP1, DSC1, DSCR1) UniProt:P53805 HUGO:RCAN1 HGNC:3040 . "[RCAN1] Inhibits calcineurin-dependent transcriptional responses by binding to the catalytic domain of calcineurin A." RCAN1 UniProt Function (06/01/2017) . PMID:15928679 Macian 2005 (Review) +Cited for: Calcineurin activity inhibited by Calcipressin (RCAN1)
- f_CABIN1: levels 0-1. Name:Calcineurin-binding protein cabin-1 Alternative name(s):Calcineurin inhibitor (CAIN) Gene:CABIN1 (KIAA0330) UniProt:Q9Y6J0 HUGO:CABIN1 HGNC:24187 . "[CABIN1] May serve as a negative regulator of T-cell receptor (TCR) signaling via inhibition of calcineurin. Inhibition of activated calcineurin is dependent on both PKC and calcium signals." CABIN1 UniProt Function (10/11/2016) . PMID:15928679 Macian 2005 (Review) +Cited for: Calcineurin activity inhibited by CABIN1
- f_AKAP5: levels 0-1. Name:A-kinase anchor protein 5 (AKAP-5) Alternative name(s):A-kinase anchor protein 79 kDa (AKAP 79), H21, cAMP-dependent protein kinase regulatory subunit II high affinity-binding protein Gene:AKAP5 (AKAP79) UniProt:P24588 HUGO:AKAP5 HGNC:375 . PMID:9765270 Kashishian,...,Lai 1998 Cited for: AKAP5 inhibits NFAT activation CEH: Could it be that overexpression saturates binding to Orai1 with non-calcineurin-bound AKAP5? . PMID:15928679 Macian 2005 (Review) Cited for: Calcineurin activity inhibited by AKAP5 . PMID:26400989 Prakriya,Lewis 2015 (Review) Cited for: AKAP5 localizes Calcineurin close
- f_BBC3: levels 0-1
- f_APAF1: levels 0-1
- f_DEPTOR: levels 0-1
- f_RICTOR: levels 0-1
- f_MLST8: levels 0-1
- f_MTOR: levels 0-1
- f_Glucose: levels 0-1
- MAP2K6: levels 0-1
- f_DUSP2: levels 0-1
- f_DUSP4: levels 0-1
- DUSP5: levels 0-1
- f_DUSP6: levels 0-1
- f_DUSP10: levels 0-1
- f_DUSP22: levels 0-1
- f_Axin1: levels 0-1
- f_SMAD3: levels 0-1
- f_Th1: levels 0-1
- f_BAT3: levels 0-1
- INF2: levels 0-1. Name:Inverted formin-2 Alternative name(s):HBEBP2-binding protein C Gene:INF2 (C14orf151, C14orf173) UniProt:Q27J81 HUGO:INF2 HGNC:23791 . PMID:23931554 Ventimiglia,Alonso 2013 (Review) Cited for: MAL uses INF2 to target LCK to the plasma membrane  Cited for: CDC42 bind INF2 Cited for: CDC42 regulates LCK transport  Cited for: RAC1 bind INF2 Cited for: RAC1 regulates LCK transport
- LCK: levels 0-1. Activation of CD4 induces localisation of bound LCK. Questions: * Is it possible to have pS59 phosphorylation without prior pY394 ? Yes. It can probably also happen in "closed" conformation (Y505 phosphorylated). * Does pS59 of LCK disrupt binding on SH2 domain of: - PTPN6? Yes, see PMID:12577055. - PTPN22? Unknown. - PTPRC? Unknown. * In a LCK/LIME1/CSK complex, can other phosphatases act on LCK?  - CSK and LCK bind LIME1 through their SH2 domains (PMID:23931554).  - PTPN22 binds CSK on its SH3 domain (PMID:23931554). So, yes. - PTPN6 binds LCK on its SH2 domain (PMID:23931554) (and is disrup
- pY505LCK: levels 0-1. LCK phosphorylated on Tyrosine 505. . PMID:14610046 Brdicková,...,Horejsí 2003 (Research article) Cited for: pY505LCK bound to LIME1 doesn't inactivate . PMID:23931554 Ventimiglia,Alonso 2013 (Review) Cited for: PTPN22/CSK complex converts active pTyr394 LCK into inactive pTyr505 LCK  . PMID:23931554 Ventimiglia,Alonso 2013 (Review) Cited for: PTPRC de-phosphorylates pTyr505 LCK Cited for: PTPRC de-phosphorylates pTyr394 LCK
- pY394LCK: levels 0-1. LCK phosphorylated on Tyrosine 394. To check: interaction between PTPN22 and LIME1. Here: LIME1 makes PTPN22 inefficient (inhibition of LIME1 on PTPN22). . PMID:23524462 Brownlie,Zamoyska 2013 (Review) Cited for: LCK auto-phosphorylates on Tyr394 Cited for: FYN phosphorylates LCK on Tyr394 Cited for: PTPRC dephosphorylates LCK on Tyr394 Cited for: PTPN22 dephosphorylates LCK on Tyr394 Cited for: PTPN6 dephosphorylates LCK on Tyr394 . PMID:23931554 Ventimiglia,Alonso 2013 (Review) Cited for: PTPN22/CSK complex converts active pTyr394 LCK into inactive pTyr505 LCK  Cited for: PTPRC de-phosphoryl
- pS59LCK: levels 0-1. PMID:8114715 Lorenz,...,Neel 1994 (Research article) Cited for: PTPN6 phosphorylated on Y564 by LCK in Lck-overexpressing lymphoma cell line LSTRA Cited by: PMID:17291189 Pao,..,Neel 2007 . PMID:7597029 Joung,...,Shin 1995 (Research article) Cited for: First description of S59 effect Cited for: LCK phosphorylated on S59 by ERK protects it from phosphotyrosyl proteins in Jurkat T cells Cited for: LCK phosphorylated on S59 by ERK protects it from phosphotyrosyl proteins in Hela CD4+ cells Cited by: PMID:17291189 Pao,..,Neel 2007  . PMID:12577055 Stefanová,...,Germain 2003 (Research article) Cite
- LCK_activity: levels 0-1. Activity level of LCK. Depends on phosphorylation profile. . Name:Tyrosine-protein kinase Lck (LCK) (EC:2.7.10.2) Alternative name(s):Leukocyte C-terminal Src kinase (LSK), Lymphocyte cell-specific protein-tyrosine kinase, Protein YT16, Proto-oncogene Lck, T cell-specific protein-tyrosine kinase, p56-LCK, Lymphocyte-specific c-src family protein tyrosine kinase Gene:LCK UniProt:P06239 HUGO:LCK HGNC:6524 . PMID:3262426 Veillette,...,Bolen 1988 (Research article) Cited for: CD4 and LCK bind in mouse T cells . PMID:2455897 Rudd,...,Schlossman 1989 (Research article) Cited for: CD4 and LCK bind in
- CSK: levels 0-1. NB: need to read and include Davidson, D., Zhong, M. C., Pandolfi, P. P., Bolland, S., Xavier, R. J., Seed, B., Li, X., Gu, H. and Veillette, A. (2016) ‘The Csk-Associated Adaptor PAG Inhibits Effector T Cell Activation in Cooperation with Phosphatase PTPN22 and Dok Adaptors’, Cell Reports, 17(10), pp. 2776–2788. doi: 10.1016/j.celrep.2016.11.035. . Name:Tyrosine-protein kinase CSK (EC:2.7.10.2) Alternative name(s):C-Src kinase, Protein-tyrosine kinase CYL Gene:CSK UniProt:P41240 HUGO:CSK HGNC:2444 . PMID:10790433 Brdicka,...,Schraven 2000 (Research article) Cited for: pPAG1 and CSK bind  Cite
- PAG1: levels 0-1. PAG1.  Phosphorylated and thus active in unstimulated cells, able to recruit CSK to the lipid raft. Hypothesis: TCR activation de-phosphorylates PAG1 (by which phosphatase??), releasing CSK. . Name:Phosphoprotein associated with glycosphingolipid-enriched microdomains 1 Alternative name(s):Csk-binding protein, Transmembrane adapter protein PAG, Transmembrane phosphoprotein Cbp Gene:PAG1 (CBP, PAG) UniProt:Q9NWQ8 HUGO:PAG1 HGNC:30043 . "[PAG1] Promotes CSK activation and recruitment to lipid rafts, which results in LCK inhibition. Inhibits immunological synapse formation by preventing dynamic a
- LIME1: levels 0-1
- PTPN6: levels 0-1
- PTPN22: levels 0-1. Name: Tyrosine-protein phosphatase non-receptor type 22 (PTPN22) (EC:3.1.3.48) Alternative name(s): Hematopoietic cell protein-tyrosine phosphatase 70Z-PEP, Lymphoid phosphatase (LyP), PEST-domain phosphatase (PEP) Gene:PTPN22 (PTPN8) UniProt:Q9Y2R2 HUGO:PTPN22 HGNC:9652 . [PTPN22] "Dephosphorylates ZAP70 at its activating 'Tyr-493' residue (PubMed:16461343)." PTPN22 UniProt Function (10/11/2016) . [PTPN22] "Dephosphorylates LCK at its activating 'Tyr-394' residue (PubMed:21719704)." PTPN22 UniProt Function (10/11/2016) . [PTPN22] "Acts as negative regulator of T-cell receptor (TCR) signaling
- PTPRC: levels 0-1. CD_antigen:CD45 Name:Receptor-type tyrosine-protein phosphatase C (PTPRC) EC:3.1.3.48 Alternative name(s):Leukocyte common antigen (L-CA), T200 Gene:PTPRC (CD45) UniProt:P08575 HUGO:PTPRC HGNC:9666 . PMID:2455897 Rudd,...,Schlossman 1989 (Research article) Cited for: PTPRC is a phosphatase potentially targeting LCK . PMID:11828322 Holdorf,...,Shaw 2002 Cited for: PTPRC not involved in preventing LCK autophosphorylation after TCR cross-linking . PMID:18728635 Acuto,...,Michel 2008 (Review) Cited for: PTPRC activates LCK through de-phosphorylation of TYR505 . PMID:19290927 Gu,...,Pendergast 2009
- PTPN11: levels 0-1
- PP2A: levels 0-1
- CBL: levels 0-1. Name:E3 ubiquitin-protein ligase CBL Alternative name(s):Casitas B-lineage lymphoma proto-oncogene, Proto-oncogene c-Cbl, RING finger protein 55, Signal transduction protein CBL Gene:CBL (CBL2, RNF55) UniProt:P22681 HUGO:CBL HGNC:1541 .
- CBLB: levels 0-1
- INPP5D: levels 0-1
- FYN: levels 0-1
- ZAP70: levels 0-1. Name:Tyrosine-protein kinase ZAP-70 Gene:ZAP70 (SRK) Alternative name(s):70 kDa zeta-chain associated protein, Syk-related tyrosine kinase EC:2.7.10.2 UniProt:P43403 HUGO:ZAP70 HGNC:12858 . "[PTPN22] Dephosphorylates ZAP70 at its activating 'Tyr-493' residue (PubMed:16461343)." PTPN22 UniProt Function (10/11/2016) . PMID:17291189 Pao,..,Neel 2007 (Review) Cited for: PTPN6 targets ZAP70 . PMID:20610546 Balagopalan,...,Sommers 2010 (Review) Cited for: CBL targets ZAP70 for degradation in T cells . PMID:22981631 Kannan,...,August 2012 (Review) Cited for: CBL targets ZAP70 for degradation Cited fo
- LAT: levels 0-1
- GRB2: levels 0-1
- SOS: levels 0-1
- GAB2: levels 0-1
- GRAP2: levels 0-1
- GRAP: levels 0-1
- LCP2: levels 0-1
- ITK: levels 0-1
- SHB: levels 0-1
- TXK: levels 0-1
- MAP4K1: levels 0-1
- MAP4K3: levels 0-1. Name:Mitogen-activated protein kinase kinase kinase kinase 3 (EC:2.7.11.1) Alternative name(s):Germinal center kinase-related protein kinase (GLK), MAPK/ERK kinase kinase kinase 3 (MEK kinase kinase 3, MEKKK 3) Gene:MAP4K3 (RAB8IPL1) UniProt:Q8IVH8 HUGO:MAP4K3 HGNC:6865 .